Phosphorylation and nuclear translocation of the CRY:PER:kinase complex

Organism: Homo sapiens
Source: Reactome R-HSA-9931530

Cryptochrome proteins (CRY1, CRY2) and Period proteins (PER1, PER2, PER3) are translated in the cytosol. CDK5 phosphoryates PER2 in the cytosol and phosphorylated PER2 interacts with CRY1 (inferred from mouse homologs in Brenna et al. 2019). The heterodimer associates with kinases Casein kinase I delta (CSNK1D) and Casein kinase I epsilon (CSNK1E) and other CRY and PER proteins in a large complex in the cytosol (inferred from mouse homologs in Nangle et al. 2014, Aryal et al. 2017) and the CRY and PER proteins are phosphorylated by CSNK1D and CSNK1E (Toh et al. 2001, Camacho et al. 2001, inferred from mouse homologs in Akashi et al. 2002, Eide et al. 2002, reviewed in Hirano et al. 2016, Yang et al. 2017, Ode et al. 2018, Narasimamurthy and Virshup 2021). The large complex containing the phosphorylated CRY and PER proteins is then translocated into the nucleus (inferred from mouse homologs in Kume et al. 1999, Vielhaber et al. 2000, Aryal et al. 2017, Cao et al. 2023), though there is a discrepancy in the measured sizes of the nuclear complex. Cao et al. (2023) used gel exclusion chromatography and glycerol gradient centrifugation and found a mass of 707 kDa: Aryal et al. (2017) used a novel electrophoretic method and found a mass of 1.9 MDa. The large CRY:PER:kinase complex then associates with phosphorylated BMAL1:CLOCK heterodimers (and likely with BMAL1:NPAS2 heterodimers) and represses the transactivation activity of BMAL1:CLOCK (inferred from mouse homologs in Griffin et al. 1999, Ye et al. 2014, Chiou et al. 2016, Cao et al. 2021).
Evidence (PubMed): 28057520, 31687929, 25228643, 11865049, 33545069, 36682495, 10848614, 25127877, 11165242, 11875063, 27922612, 10428031, 27688755, 29038116, 28886335, 33443219, 11232563, 10531061

Parent pathway: Circadian clock

Steps in order:

Reaction 1: CDK5 phosphorylates PER2 on serine-396
Equation: PER2 + ATP -> ADP + p-S396-PER2
Compartment: cytosol
Catalysed by: CDK5, protein serine/threonine kinase activity (EC 2.7.11.-)
Cyclin-dependent kinase 5 (CDK5) phosphorylates PER2 on serine-396 (corresponding to serine-394 of mouse Per2) in the cytosol during the day (inferred from mouse homologs in Brenna et al. 2019). Phosphorylated PER2 interacts with CRY1 (inferred from mouse homologs) and CSNK1D or CSNK1E to form the PER:CRY:kinase complex which, after phosphorylation of PER and CRY proteins, enters the nucleus to negatively regulate the transactivation activity of BMAL1:CLOCK (reviewed in Takahashi et al. 2016).
Where:
  p-S396-PER2: with O-phospho-L-serine at 396
Evidence (PubMed): 31687929, 28892344
Follows, from another pathway: Phosphorylated BMAL1:CLOCK,NPAS2 and coactivators positively regulate expression of Period-2 (PER2) (in Phosphorylated BMAL1:CLOCK (ARNTL:CLOCK) activates expression of core clock genes)
Next: step 2

Reaction 2: Formation of CRY:PER:Kinase complex
Equation: PER1 + PER3 + p-S396-PER2 + CRY2 + CSNK1D,CSNK1E + CRY1 -> CRY1:CRY2:PER1:p-S396-PER2:PER3:CSNK1E,CSNK1D
Compartment: cytosol
Cryptochrome proteins (CRY1, CRY2), Period proteins (PER1, PER2, PER3), and a kinase, CSNK1D and/or CSNK1E (CKIepsilon or CKIdelta), form a complex in the cytosol (Keesler et al. 2000, Camacho et al. 2001, and inferred from mouse homologs). CRY1, CRY2, PER1, PER2, PER3 and kinases assemble into a single large complex which enters the nucleus and binds BMAL1:CLOCK heterodimers (inferred from mouse homologs). CRY proteins contain nuclear localization signals, bind PER proteins (inferred from mouse homologs), and cause translocation of the complex into the nucleus (inferred from mouse homologs). Phosphorylation of PER2 on serine-396 (serine-394 of mouse Per2) by CDK5 during the day increases the interaction between PER2 and CRY1 (inferred from mouse homologs in Brenna et al. 2019). CSNK1E binds and phosphorylates PER2 (inferred from mouse homologs). The association between CSNK1E and PER1 appears to mask a nuclear localization signal in PER1 and makes nuclear translocation of PER1 dependent on phosphorylation of PER1 (inferred from mouse homologs). PER3 does not directly interact with CSNK1E (inferred from mouse homologs). CSNK1E also phosphorylates CRY proteins and the phosphorylation is dependent on the interaction between CRY proteins and PER proteins, which may act as scaffolds (inferred from mouse homologs).
Where:
  CSNK1D,CSNK1E = any of CSNK1D, CSNK1E
  CRY1:CRY2:PER1:p-S396-PER2:PER3:CSNK1E,CSNK1D = complex of PER1, PER3, p-S396-PER2, CRY2, CSNK1D,CSNK1E, CRY1
Evidence (PubMed): 11165242, 31687929, 10790862
Follows, from another pathway: Phosphorylated BMAL1:CLOCK,NPAS2 and coactivators positively regulate expression of Cryptochrome-1 (CRY1) (in Phosphorylated BMAL1:CLOCK (ARNTL:CLOCK) activates expression of core clock genes); Phosphorylated BMAL1:CLOCK and coactivators positively regulate expression of Cryptochrome-2 (CRY2) (in Phosphorylated BMAL1:CLOCK (ARNTL:CLOCK) activates expression of core clock genes); Phosphorylated BMAL1:CLOCK,NPAS2 and coactivators positively regulate expression of Period-1 (PER1) (in Phosphorylated BMAL1:CLOCK (ARNTL:CLOCK) activates expression of core clock genes); Phosphorylated BMAL1:CLOCK and coactivators positively regulate expression of Period-3 (PER3) (in Phosphorylated BMAL1:CLOCK (ARNTL:CLOCK) activates expression of core clock genes)
Next: step 3

Reaction 3: CSNK1E,CSNK1D phosphorylate CRY and PER proteins
Equation: 10 ATP + CRY1:CRY2:PER1:p-S396-PER2:PER3:CSNK1E,CSNK1D -> 10 ADP + p-S-CRY1:p-S-CRY2:p-S-PER1:p-7S-PER2:p-S-PER3:CSNK1E,CSNK1D
Compartment: cytosol
Catalysed by: CRY1:CRY2:PER1:p-S396-PER2:PER3:CSNK1E,CSNK1D, protein serine/threonine kinase activity (active unit: CSNK1D,CSNK1E) (EC 2.7.11.-)
Positive regulators: Casein kinase II
Negative regulators: PP1 catalytic subunit
In the cytosol the kinases casein kinase I delta (CSNK1D) and casein kinase I epsilon (CSNK1E) phosphorylate PER1 (Keesler et al. 2000, Camacho et al. 2001, Miyazaki et al. 2001, and inferred from mouse homologs), PER2 (Camacho et al. 2001, Toh et al. 2001, Isojima et al. 2009, Narasimamurthy et al. 2018, and inferred from mouse homologs), PER3 (inferred from mouse homologs), and CRY2 (inferred from mouse homologs) at multiple sites when the CRY, PER, and kinase proteins are in a complex together (reviewed in Virshup et al. 2007). Mouse Per2 is observed to be phosphorylatable at 21 residues (Vanselow et al. 2006). Evidence indicates that PER:CRY complexes form a stable ternary complex with either CSNK1E or CSNK1D (inferred from mouse homologs).
PER1 protein contains a nuclear localization sequence (inferred from the mouse homolog) and PER proteins contain nuclear export sequences (inferred from mouse homologs) allowing their movement into and out of the nucleus. Phosphorylation is required for transit of PER:CRY:kinase complexes into the nucleus and for interaction of PER proteins with the ubiquitin-mediated degradation process in the cytoplasm (Shirogane et al. 2005).
A S662G mutation in PER2 causes hypophosphorylation of PER2 and is responsible for familial advanced phase sleep syndrome (FASPS), an advancement of the circadian clock, however the particular kinase responsible for phosphorylating serine-662 is unknown (Toh et al. 2001, human PER2 assayed in mouse cells in Xu et al. 2007). The T44A mutation in CSNK1D causes decreases kinase activity, which also results in FASPS (Xu et al. 2005).
In mouse cells, the kinase CK2 interacts with Csnk1e and enhances Csnk1e-dependent degradation of Per2 (Tsuchiya et al. 2009). In mouse cells, inhibition of the protein phosphatase PP1 by calyculinA or RNA interference causes hyperphosphorylation and increased nuclear accumulation of Per1 and Per2, indicating that PP1 negatively regulates phosphorylation of Per1 and Per2 (Lee et al. 2011, Schmutz et al. 2011)
Where:
  p-S-CRY1:p-S-CRY2:p-S-PER1:p-7S-PER2:p-S-PER3:CSNK1E,CSNK1D = complex of p-CRY1 {O-phospho-L-serine}, p-PER1, p-7S-PER2, CSNK1D,CSNK1E, p-CRY2 {O-phospho-L-serine}, p-S-PER3
  p-PER1: with O-phospho-L-serine
  p-7S-PER2: with O-phospho-L-serine at 396, O-phospho-L-serine at 479, O-phospho-L-serine at 662, O-phospho-L-serine at 665, O-phospho-L-serine at 668, O-phospho-L-serine at 671, O-phospho-L-serine at 674
  p-S-PER3: with O-phospho-L-serine
  PP1 catalytic subunit = any of PPP1CA, PPP1CB, PPP1CC
  Casein kinase II = complex of 2 CSNK2B, 2 CSNK2(A1:A1/A1:A2/A2:A2)
  CSNK2(A1:A1/A1:A2/A2:A2) = any of CSNK2A1 dimer, CSNK2A2 dimer, CSNK2A1:CSNK2A2
  CSNK2A1 dimer = complex of 2 CSNK2A1
  CSNK2A2 dimer = complex of 2 CSNK2A2
  CSNK2A1:CSNK2A2 = complex of CSNK2A2, CSNK2A1
Evidence (PubMed): 14750904, 19805222, 15800623, 11165242, 21930935, 29784789, 16983144, 17218255, 18419299, 15917222, 21712997, 10790862, 11232563
Next: step 4
Leads on, in another pathway, to: FBXL21:CUL1:SKP1:RBX1 binds phosphorylated CRY1,2 (in Degradation of CRY and PER proteins); BTRC:CUL1:SKP1:RBX1 binds phosphorylated PER protein (in Degradation of CRY and PER proteins)

Reaction 4: p-S-CRY:p-S-PER:CSNK1D,E complex translocates from the cytosol to the nucleus
Equation: p-S-CRY1:p-S-CRY2:p-S-PER1:p-7S-PER2:p-S-PER3:CSNK1E,CSNK1D [cytosol] -> p-S-CRY1:p-S-CRY2:p-S-PER1:p-7S-PER2:p-S-PER3:CSNK1D,E [nucleoplasm]
Cryptochrome (CRY1, CRY2) proteins bind Period (PER1, PER2, PER3) proteins in a complex with kinases CSNK1E and/or CSNK1D and facilitate their accumulation in the nucleus (inferred from mouse homologs). Evidence also shows that PER1, PER2, and PER3 can enter the nucleus in the absence of CRY1 and CRY2 (inferred from mouse homologs). Phosphorylation of CRY and PER proteins by CSNK1E or CSNK1D in the cytosol regulates their cytoplasmic-nuclear translocation as well as their degradation (inferred from mouse homologs). Interaction of PER1 with CSNK1E was observed to block its entry into the nucleus (inferred from mouse homologs), however both PER1 and PER2 showed reduced nuclear localization in mutants lacking both CSNK1D and CSNK1E kinases, suggesting that phosphorylation of PER and CRY proteins regulates their nuclear import (inferred from mouse homologs). CRY proteins act to retain PER2 in the nucleus (inferred from mouse homologs). PER1, PER2, and PER3 also have nuclear export sequences that facilitate their translocation out of the nucleus (inferred from mouse homologs), therefore nuclear accumulation may be a balance between nuclear import and export. In mice, Cry1, Cry2, Per1, Per2, Per3, Csnk1d, and Csnk1e are present in a 0.9-1.1 MDa particle in the cytosol (Aryal et al. 2017) and in a 1.9 MDa particle (Aryal et al. 2017) or a 707 kDa complex (Cao et al. 2023) in the nucleus.
Where:
  p-S-CRY1:p-S-CRY2:p-S-PER1:p-7S-PER2:p-S-PER3:CSNK1D,E = complex of CSNK1D,CSNK1E, p-CRY2 {O-phospho-L-serine}, p-7S-PER2, p-S-PER3, p-CRY1 {O-phospho-L-serine}, p-S-PER1
  p-S-PER1: with O-phospho-L-serine
Evidence (PubMed): 36682495, 28886335
Leads on, in another pathway, to: p-S-CRY:p-S-PER:CSNK1D,E binds p-S90,Ac-K538-BMAL1:p-2T,3S-CLOCK:target gene (in The CRY:PER:kinase complex represses transactivation by the BMAL:CLOCK (ARNTL:CLOCK) complex); FBXL3:CUL1:SKP1:RBX1 ubiquitinylates phosphorylated CRY1,2 (in Degradation of CRY and PER proteins); FBXL3:CUL1:SKP1:RBX1 binds phosphorylated CRY1,2 (in Degradation of CRY and PER proteins)

Members (14): CDK5, CRY1, CRY2, CSNK1D, CSNK1E, CSNK2A1, CSNK2A2, CSNK2B, PER1, PER2, PER3, PPP1CA, PPP1CB, PPP1CC